Organism: Homo sapiens

Regulation collected from pathway and interaction resources:
1. Binding partners, no direction known: IGFBP3 [HINT, IntAct; PMID 14561895, 30184438]

Intercellular roles and location: ecm, intracellular, ligand, secreted

Target: MT-RNR2
Identifier: Q8IVG9
Protein name: Humanin